MNXR174352: glycogen phosphorylase-limit dextrin 6-alpha-glucohydrolase

Reaction: a alpha-limit dextrin with short branches + H2O = beta-D-glucose + a debranched alpha-limit dextrin
Not balanced or not checked.
Compounds:
- a alpha-limit dextrin with short branches (MNXM13195; metacycM:Truncated-Limit-Dextrins), C72H120O61*2, charge 0, SMILES [*]OC1O[C@H](CO)[C@@H](O[C@H]2O[C@H](CO[C@H]3O[C@H](CO)[C@@H](O)[C@H](O)[C@H]3O)[C@@H](O[C@H]3O[C@H](CO)[C@@H](O[C@H]4O[C@H](CO)[C@@H](O[C@H]5O[C@H](CO)[C@@H](O[C@H]6O[C@H](CO)[C@@H](O[C@H]7O[C@H](CO)[C@@H](O[C@H]8O[C@H](CO)[C@@H](O[C@H]9O[C@H](CO[C@H]%10O[C@H](CO)[C@@H](O)[C@H](O)[C@H]%10O)[C@@H](O[C@H]%10O[C@H](CO)[C@@H](O[*])[C@H](O)[C@H]%10O)[C@H](O)[C@H]9O)[C@H](O)[C@H]8O)[C@H](O)[C@H]7O)[C@H](O)[C@H]6O)[C@H](O)[C@H]5O)[C@H](O)[C@H]4O)[C@H](O)[C@H]3O)[C@H](O)[C@H]2O)[C@H](O)[C@H]1O
- H2O (WATER; mnx:WATER), H2O, charge 0, SMILES [H]O[H]
- beta-D-glucose (MNXM1364060; chebi:15903), C6H12O6, charge 0, SMILES OC[C@H]1O[C@@H](O)[C@H](O)[C@@H](O)[C@@H]1O
- a debranched alpha-limit dextrin (MNXM7206; metacycM:CPD0-1027), C60H100O51*2, charge 0, SMILES [*]OC1O[C@H](CO)[C@@H](O[C@H]2O[C@H](CO)[C@@H](O[C@H]3O[C@H](CO)[C@@H](O[C@H]4O[C@H](CO)[C@@H](O[C@H]5O[C@H](CO)[C@@H](O[C@H]6O[C@H](CO)[C@@H](O[C@H]7O[C@H](CO)[C@@H](O[C@H]8O[C@H](CO)[C@@H](O[C@H]9O[C@H](CO)[C@@H](O[C@H]%10O[C@H](CO)[C@@H](O[*])[C@H](O)[C@H]%10O)[C@H](O)[C@H]9O)[C@H](O)[C@H]8O)[C@H](O)[C@H]7O)[C@H](O)[C@H]6O)[C@H](O)[C@H]5O)[C@H](O)[C@H]4O)[C@H](O)[C@H]3O)[C@H](O)[C@H]2O)[C@H](O)[C@H]1O
EC numbers: 3.2.1.33 (amylo-alpha-1,6-glucosidase)

The same reaction in each source database:
- ModelSEED rxn17956 (glycogen phosphorylase-limit dextrin 6-alpha-glucohydrolase; 3.2.1.33-RXN.c; amylo-1,6-glucosidase; amylo-alpha-1,6-glucosidase; amylopectin 1,6-glucosidase; dextrin 6-alpha-D-glucosidase; dextrin-1,6-glucosidase; glycogen phosphorylase-limit dextrin alpha-1,6-glucohydrolase): H2O + Truncated-Limit-Dextrins = beta-D-Glucose + CPD0-1027
